Phenylpropanolamine polistirex (USAN)
KEGG drug D05466

Efficacy:
  Vasoconstrictor, Adrenergic receptor agonist

Targets:
  ADRA1
  ADRA2
  ADRB

Pathways of the targets:
  Neuroactive ligand-receptor interaction (hsa04080)
  Vascular smooth muscle contraction (hsa04270)

Interactions:
  CYP inhibition: CYP1A2

Class:
  Cardiovascular agent
  DG01456  Adrenergic receptor agonist
  Metabolizing enzyme inhibitor
  DG01634  CYP1A2 inhibitor

Classification:
  Anatomical Therapeutic Chemical (ATC) classification > R RESPIRATORY SYSTEM > R01 NASAL PREPARATIONS > R01B NASAL DECONGESTANTS FOR SYSTEMIC USE > R01BA Sympathomimetics > R01BA01 Phenylpropanolamine
  Drug groups > Cardiovascular agent > DG01456  Adrenergic receptor agonist > DG01041  Phenylpropanolamine
  Drug groups > Metabolizing enzyme inhibitor > DG01634  CYP1A2 inhibitor > DG01041  Phenylpropanolamine
  Target-based classification of drugs > G Protein-coupled receptors > Rhodopsin family > Adrenaline > ADRA1
  Target-based classification of drugs > G Protein-coupled receptors > Rhodopsin family > Adrenaline > ADRA2
  Target-based classification of drugs > G Protein-coupled receptors > Rhodopsin family > Adrenaline > ADRB
  Drug metabolizing enzymes and transporters [br08309.html] > Drug metabolizing enzymes

Comment:
  ATC code: R01BA01
  Chemical structure group: DG01041

Cross-references:
  PubChem: 47207135
